Biosynthesis of ustilaginoidin N, ustilaginoidin O, ustilaginoidin M, ustilaginoidin A and 4 more in Ustilaginoidea virens

Organism: Ustilaginoidea virens (NCBI taxon 1159556)
Biosynthetic class: PKS
Locus: JHTR01000008.1, positions 281070-333190. Evidence linking the locus to the compound: Knock-out studies
Annotation: completeness unknown, quality questionable.

Compounds
- ustilaginoidin N: SMILES C[C@@H]1[C@H](OC2=C(C1=O)C(=C3C(=C2)C(=C(C=C3O)O)C4=C5C=C6C(=C(C=C(O6)C)O)C(=C5C(=CC4=O)O)O)O)C; database ids npatlas:NPA009863, pubchem:137125389
- ustilaginoidin O: SMILES CC1CC(=O)C2=C(O1)C=C3C(=C2O)C(=CC(=C3C4=C5C=C6C(=C(C(=C(O6)C)C)O)C(=C5C(=CC4=O)O)O)O)O; database ids npatlas:NPA003236, pubchem:137125390
- ustilaginoidin M: SMILES C[C@@H]1[C@H](OC2=C(C1=O)C(=C3C(=C2)C(=C(C=C3O)O)C4=C5C=C6C(=C(C(=C(O6)C)C)O)C(=C5C(=CC4=O)O)O)O)C; database ids npatlas:NPA011610, pubchem:135565668
- ustilaginoidin A: SMILES CC1=CC(=C2C(=CC3=C(C(=O)C=C(C3=C2O)O)C4=C5C=C6C(=C(C=C(O6)C)O)C(=C5C(=CC4=O)O)O)O1)O; database ids npatlas:NPA012244, pubchem:363218
- ustilaginoidin F: SMILES CC1CC(=O)C2=C(O1)C=C3C(=C2O)C(=CC(=C3C4=C(C=C(C5=C(C6=C(C=C54)OC(CC6=O)C)O)O)O)O)O; database ids pubchem:160115, chembl:CHEMBL463175
- ustilaginoidin E: SMILES CC1CC(=O)C2=C(O1)C=C3C(=C2O)C(=CC(=C3C4=C(C=C(C5=C(C6=C(C=C54)OC(C(C6=O)C)C)O)O)O)O)O; database ids pubchem:10098548
- ustilaginoidin D: SMILES C[C@H]1[C@@H](OC2=C(C1=O)C(=C3C(=C2)C(=C(C=C3O)O)C4=C(C=C(C5=C(C6=C(C=C54)O[C@H]([C@@H](C6=O)C)C)O)O)O)O)C; database ids pubchem:122365269
- ustilaginoidin G: SMILES CC1CC(=O)C2=C(O1)C=C3C(=C2O)C(=CC(=C3C4=C5C=C6C(=C(C=C(O6)C)O)C(=C5C(=CC4=O)O)O)O)O; database ids npatlas:NPA014059

Genes, in cluster order
- UV8b_2079 (KDB16987.1; 1282 aa, + strand): transcription factor TFIID complex subunit Taf111
- UV8b_2080 (KDB16988.1; 668 aa, + strand): MADS-box MEF2 type transcription factor
- UV8b_2081 (KDB16989.1; 232 aa, - strand): FAS1 domain-containing protein
- UV8b_2082 (KDB16990.1; 224 aa, - strand): hypothetical protein
- UV8b_2083 (KDB16991.1; 625 aa, + strand): putative fumarate reductase Osm1. predicted role: biosynthetic, additional; domains Pyr_redox_2, DAO
- UV8b_2084 (KDB16992.1; 672 aa, + strand): regulator of conidiation. predicted role: transport
- UV8b_2085 (KDB16993.1; 111 aa, + strand): hypothetical protein
- UV8b_2086 (KDB16994.1; 2478 aa, - strand): polyketide synthetase PksP. predicted role: biosynthetic; domain order SAT - PKS_KS(Iterative-KS) - PKS_AT - PT - ACP - Thioesterase
- UV8b_2087 (KDB16995.1; 140 aa, + strand): hypothetical protein
- UV8b_2088 (KDB16996.1; 574 aa, - strand): major facilitator superfamily transporter. predicted role: transport
- UV8b_2089 (KDB16997.1; 273 aa, + strand): ERG4/ERG24 ergosterol biosynthesis-like protein
- UV8b_2090 (KDB16998.1; 513 aa, - strand): polyketide synthase. predicted role: biosynthetic, additional; domain order PKS_PP - cMT
- UV8b_2091 (KDB16999.1; 592 aa, + strand): laccase

References: PMID 30807673, doi:10.1111/1462-2920.14572